1,5-Anhydro-4-deoxy-D-glycero-hex-3-en-2-ulose
KEGG compound C19822
Also called: Ascopyrone M

## Properties
  Formula: C6H8O4
  Exact mass: 144.0423
  Mol weight: 144.13

## Reactions
  1,5-Anhydro-D-fructose <=> 1,5-Anhydro-4-deoxy-D-glycero-hex-3-en-2-ulose + H2O (R09694, EC 4.2.1.110, 4.2.1.111)
  1,5-Anhydro-4-deoxy-D-glycero-hex-3-en-2-ulose <=> 2-Hydroxy-2-(hydroxymethyl)-2H-pyran-3(6H)-one (R09695, EC 4.2.1.110)
  1,5-Anhydro-4-deoxy-D-glycero-hex-3-en-2-ulose <=> 1,5-Anhydro-4-deoxy-D-glycero-hex-1-en-3-ulose (R09705, EC 5.3.2.7)

## Cross-references
  PubChem: 135626289
  PDB-CCD: AY9[PDBj]
